Possible Homo sapiens genes, matched automatically to the figure's text: TYK2, IRF9, TRAF3, ACE2, TLR3, IRF3, IRF7, TLR7, MYD88, TRAF6, MAVS, TRAF2, TBK1, IL6, CGAS
Possible Mus musculus genes, matched automatically to the figure's text: Tyk2, Stat2, Irf9, Ifna, Traf3, Ace2, Tlr3, Irf3, Irf7, Ds, Tlr7, Tlr8, Myd88, Traf6, Mavs, Traf2, Tbk1, Il6, Cgas

Caption: Schematic representation of elements involved in generating innate immune response against SARS-CoV-2. SARS‐CoV2 infects permissible cells via angiotensin‐converting enzyme 2 (ACE2). After entering the alveolar epithelium, the virus is recognized by important innate immune sensors including endosomal RNA sensors—Toll-like receptor 3 (TLR3), TLR7/8 and cytoplasmic retinoic acid-inducible gene I (RIG-I), and melanoma differentiation-associated protein 5 (MDA5). TLRs are known to further activate TIR-domain-containing adapter-inducing IFNβ (TRIF) and myeloid differentiation primary response gene 88 (MyD88) signaling pathways. MyD88-dependent pathway proceeds via formation of “Mydossome” with TRAF6 activating TAK1 kinase via polyubiquitination. The activated TAK1 activates IKK kinase complex by phosphorylation. The activation of IKK complex leads to the activation of induced nuclear translocation of NF-κB. The TRIF-dependent pathway, on the other hand, recruits TRAF3 and TRAF6. TRAF3 activates IKK complex by polyubiquitination which in turn activates IKKε/TBK1 by phosphorylation and causes activation and nuclear translocation of IRF3 and IRF7. In addition, virus-induced mitochondria damage activates cyclic GMP-AMP synthase (cGAS) and stimulator of interferon gene (STING) pathway to induce synthesis of antiviral IFN-α/β production via IRF3 and IRF7. Transcription factor NF-κB initiates production of pro-inflammatory cytokines (TNF-α and IL-6), and the transcription factor IRF3/7 initiates production of type I interferon (IFN-α/β). Interferons are secreted and bind to the type I interferon receptor (IFNAR) in an autocrine loop to activate JAK-STAT signal transduction pathway, where STAT1-STAT2 is phosphorylated and forms heterodimer that joins IRF9 to form ISGF-3. ISGF-3 complex then binds to ISREs on the regulatory region on target genes to induce expression of interferon-stimulated genes (ISGs). ISG genes expression establishes an antiviral state in the cells.
Paper: Innate Immune Response and Inflammasome Activation During SARS-CoV-2 Infection. Mohammad Islamuddin, et al. Inflammation. 2022 Aug 11 ;45(5):1849-1863. PMC9371632, F2
Pathway figure: Innate Immune Response and Inflammasome Activation During SARS-CoV-2 Infection
